CGC 11093
Homo sapiens, Comparative Toxicogenomics Database, MeSH C515676

CGC 11093 results in increased phosphorylation of protein:
- MAPK8, MAPK9 (PMID 18559525)

Interactions in context:
- CGC 11093 promotes the reaction [Bortezomib results in increased phosphorylation of MAPK8 protein] (PMID 18559525)
- MAPK8 results in increased susceptibility to [Bortezomib co-treated with CGC 11093] (PMID 18559525)
- CGC 11093 promotes the reaction [Bortezomib results in increased phosphorylation of MAPK9 protein] (PMID 18559525)
- MAPK9 results in increased susceptibility to [Bortezomib co-treated with CGC 11093] (PMID 18559525)
- CGC 11093 promotes the reaction [Bortezomib results in decreased expression of VEGFA protein] (PMID 18559525)

Effects on cell and tissue processes:
- CGC 11093 promotes the reaction [Bortezomib results in increased apoptotic process], in Plasma Cells, Cell Line, Tumor (PMID 18559525)
- pyrazolanthrone inhibits the reaction [CGC 11093 promotes the reaction [Bortezomib results in increased apoptotic process]], in Plasma Cells, Cell Line, Tumor (PMID 18559525)
- CGC 11093 promotes the reaction [Bortezomib results in decreased cell population proliferation], in Plasma Cells, Cell Line, Tumor (PMID 18559525)
